N-(1,3-dimethylbutyl)-N'-phenyl-1,4-phenylenediamine
Danio rerio, Comparative Toxicogenomics Database, MeSH C016096

N-(1,3-dimethylbutyl)-N'-phenyl-1,4-phenylenediamine results in decreased expression of mRNA:
- clul1, def6b, elovl2, gnat1, gnat2, grk7a, inpp5kb, mb, rdh5, rgra, rgrb, rho, rlbp1b, rpe65a, scarb1, slc22a5 (PMID 37182464)

N-(1,3-dimethylbutyl)-N'-phenyl-1,4-phenylenediamine results in increased expression of mRNA:
- col4a1, cyp26a1, lipib, mmp13a.1, mmp9, opn1sw1, tgfb1a, tgfb2 (PMID 37182464)

Effects on cell and tissue processes:
- [N-(1,3-dimethylbutyl)-N'-phenyl-1,4-phenylenediamine affects acetylcholine metabolic process] which results in decreased abundance of Acetylcholine, in Brain (PMID 35588826)
- N-(1,3-dimethylbutyl)-N'-phenyl-1,4-phenylenediamine results in decreased compound eye morphogenesis, in Embryo, Nonmammalian, Eye (PMID 37182464)
- [[N-(1,3-dimethylbutyl)-N'-phenyl-1,4-phenylenediamine affects neurotransmitter metabolic process] which affects gamma-aminobutyric acid metabolic process] which affects the abundance of gamma-Aminobutyric Acid, in Brain (PMID 35588826)
- N-(1,3-dimethylbutyl)-N'-phenyl-1,4-phenylenediamine results in decreased motor behavior (PMID 35588826)
- N-(1,3-dimethylbutyl)-N'-phenyl-1,4-phenylenediamine results in increased negative regulation of heart rate, in Embryo, Nonmammalian, Heart (PMID 37182464)
- N-(1,3-dimethylbutyl)-N'-phenyl-1,4-phenylenediamine results in decreased swimming behavior (PMID 35588826)
